Pathway figure: Signalling pathway of Pak1 in the heart
Paper: The p21‐activated kinase 1 (Pak1) signalling pathway in cardiac disease: from mechanistic study to therapeutic exploration. Yanwen Wang, et al. Br J Pharmacol. 2018 Apr;175(8):1362-1374. PMC5867015, F2
Automatic matches of the figure's words to Homo sapiens gene names (unchecked): CDC42, RAC1, PAK1, PLN, SMAD3, FBXO32, SRF

Caption: The signalling pathway of Pak1 in the heart. Pak1 can be activated by Cdc42/Rac1, and it regulates the Ca2+ handling proteins through activation of PP2A, which allows dephosphorylation of phospholamban, cTnI, RyR and LTCC and phosphorylation of cTnT and MLC2. Pak1 protects the heart from arrhythmias by activating SRF and transcriptionally regulating SERCA2a through the MKK4/7/JNK pathway. Pak1 also prevents hypertrophy through negative regulation of calcineurin via the Smad3/F‐Bxo32 cascade. Black arrows indicate stimulation/phosphorylation/activation; red lines indicate inhibition/dephosphorylation.
